Glycerophospholipid metabolism in Leuconostoc citreum (strain KM20)

Class: Membrane lipid metabolism

Member: Glycerol-3-phosphate dehydrogenase [NAD(P)+], gene gpsA (LCK_01252), UniProt B1MZX5, EC 1.1.1.94
  dihydroxyacetone phosphate + NADH + H(+) => sn-glycerol 3-phosphate + NAD(+) [RHEA:11092]
  dihydroxyacetone phosphate + NADPH + H(+) => sn-glycerol 3-phosphate + NADP(+) [RHEA:11096]
  Location: Cytoplasm
  Function: Catalyzes the reduction of the glycolytic intermediate dihydroxyacetone phosphate (DHAP) to sn-glycerol 3-phosphate (G3P), the key precursor for phospholipid synthesis.
  Evidence for the pathway: by sequence model
